Organism: Thermotoga maritima (strain ATCC 43589 / DSM 3109 / JCM 10099 / NBRC 100826 / MSB8)

Member: Bifunctional protein GlmU, gene glmU (TM_1629), UniProt Q9X1W4, EC 2.7.7.23, 2.3.1.157
  alpha-D-glucosamine 1-phosphate + acetyl-CoA = N-acetyl-alpha-D-glucosamine 1-phosphate + CoA + H(+) [RHEA:13725]
  N-acetyl-alpha-D-glucosamine 1-phosphate + UTP + H(+) = UDP-N-acetyl-alpha-D-glucosamine + diphosphate [RHEA:13509]
  Cofactors: Mg(2+)
  Location: Cytoplasm
  Function: Catalyzes the last two sequential reactions in the de novo biosynthetic pathway for UDP-N-acetylglucosamine (UDP-GlcNAc). The C-terminal domain catalyzes the transfer of acetyl group from acetyl coenzyme A to glucosamine-1-phosphate (GlcN-1-P) to produce N-acetylglucosamine-1-phosphate (GlcNAc-1-P), which is converted into UDP-GlcNAc by the transfer of uridine 5-monophosphate (from uridine 5-triphosphate), a reaction catalyzed by the N-terminal domain.
  Evidence for the pathway: by sequence model

Pathway: LPS lipid A biosynthesis (bacterial outer membrane biogenesis) in Thermotoga maritima (strain ATCC 43589 / DSM 3109 / JCM 10099 / NBRC 100826 / MSB8).
